Organism: Homo sapiens

Receptors in cell-cell communication lists:
- CNTN1 (Contactin-1): listed by Cellinker (via LIANA), ConnectomeDB2025, HPMR (via LIANA), NicheNet v2; most lists have ligand and receptor the other way round; PMID 10103110, 20133774, 21969550, 7628014
- NCAM1 (Neural cell adhesion molecule 1): listed by Baccin 2019 (via LIANA), NicheNet v2, connectomeDB2020; plasma membrane ligand; PMID 9117260
- L1CAM (Neural cell adhesion molecule L1): listed by Baccin 2019 (via LIANA), connectomeDB2020; most lists have ligand and receptor the other way round; plasma membrane ligand; PMID 9117260
- ALK (ALK tyrosine kinase receptor): listed by NicheNet v2
- CNTN2 (Contactin-2): listed by ConnectomeDB2025; inferred from the human pair; PMID 8663515
- NTRK1 (High affinity nerve growth factor receptor): listed by NicheNet v2
- PTN (Pleiotrophin): listed by HPMR (via LIANA); most lists have ligand and receptor the other way round

Ligand: PTPRZ1
Protein name: Receptor-type tyrosine-protein phosphatase zeta